# SDR16C5 (short chain dehydrogenase/reductase family 16C member 5)

Organism: Homo sapiens
Source: CollecTRI2
Regulator class: transcription cofactor
Content: signed links from curated resources and from text mining of abstracts (ExTRI2); counts in brackets are statements of an increase or a decrease

Activated targets (3):
- CASP3 (caspase 3): ExTRI2; PMID 37360782
- BCL2 (BCL2 apoptosis regulator): ExTRI2; PMID 37360782
- CASP9 (caspase 9): ExTRI2; PMID 37360782
